MNXR153827: 14-methyl-trans-pentadec-2-enoyl-ACP NAD oxidoreductase A-specifi

Reaction: 16-methyl-pentadecanoyl-ACP + NADP(+) = 16-methyl-trans-pentadec-2-enoyl-ACP NAD oxidoreductase A-specific + NADPH
Not balanced or not checked.
Compounds:
- 16-methyl-pentadecanoyl-ACP (MNXM1091634; biggM:16mpACP)
- NADP(+) (MNXM5; chebi:58349), C21H25N7O17P3, charge -3, SMILES NC(=O)C1=CC=C[N+]([C@@H]2O[C@H](COP(=O)([O-])OP(=O)([O-])OC[C@H]3O[C@@H](N4C=NC5=C4N=CN=C5N)[C@H](OP(=O)([O-])[O-])[C@@H]3O)[C@@H](O)[C@H]2O)=C1
- 16-methyl-trans-pentadec-2-enoyl-ACP NAD oxidoreductase A-specific (MNXM1091636; biggM:16mtp2eACP)
- NADPH (MNXM738702; chebi:57783), C21H26N7O17P3, charge -4, SMILES NC(=O)C1=CN([C@@H]2O[C@H](COP(=O)([O-])OP(=O)([O-])OC[C@H]3O[C@@H](N4C=NC5=C4N=CN=C5N)[C@H](OP(=O)([O-])[O-])[C@@H]3O)[C@@H](O)[C@H]2O)C=CC1

The same reaction in each source database:
- BiGG 16MTP2EA (14-methyl-trans-pentadec-2-enoyl-ACP NAD oxidoreductase A-specifi): Nicotinamide adenine dinucleotide phosphate + 16-methyl-pentadecanoyl-ACP = H+ + Nicotinamide adenine dinucleotide phosphate - reduced + 16-methyl-trans-pentadec-2-enoyl-ACP NAD oxidoreductase A-specific
